Equation: N(6)-L-threonylcarbamoyladenosine(37) in tRNA + (sulfur carrier)-SH + AH2 + 2 S-adenosyl-L-methionine = 2-methylsulfanyl-N(6)-L-threonylcarbamoyladenosine(37) in tRNA + (sulfur carrier)-H + 5'-deoxyadenosine + L-methionine + A + S-adenosyl-L-homocysteine + 2 H(+)
Left side:
- N(6)-L-threonylcarbamoyladenosine(37) in tRNA: GENERIC:10163; reactive part N(6)-L-threonylcarbamoyladenosine 5'-phosphate residue (CHEBI:74418, position 37)
- (sulfur carrier)-SH: GENERIC:14737; reactive part thiol group (CHEBI:29917)
- AH2 [hydrogen donor]: CHEBI:17499; formula H2R, charge 0; SMILES [H]*[H]
- 2 x S-adenosyl-L-methionine [S-adenosyl-L-methionine zwitterion]: CHEBI:59789; formula C15H23N6O5S, charge 1; SMILES C[S+](CC[C@H]([NH3+])C(=O)[O-])C[C@H]1O[C@@H](n2cnc3c(N)ncnc32)[C@H](O)[C@@H]1O
Right side:
- 2-methylsulfanyl-N(6)-L-threonylcarbamoyladenosine(37) in tRNA: GENERIC:11092; reactive part 2-methylthio-N(6)-L-threonylcarbamoyladenine residue (CHEBI:74420)
- (sulfur carrier)-H: GENERIC:14739; reactive part H group (CHEBI:64428)
- 5'-deoxyadenosine: CHEBI:17319; formula C10H13N5O3, charge 0; SMILES C[C@H]1O[C@@H](n2cnc3c(N)ncnc32)[C@H](O)[C@@H]1O
- L-methionine [L-methionine zwitterion]: CHEBI:57844; formula C5H11NO2S, charge 0; SMILES CSCC[C@H]([NH3+])C(=O)[O-]
- A [hydrogen acceptor]: CHEBI:13193; formula R, charge 0; SMILES *
- S-adenosyl-L-homocysteine [S-adenosyl-L-homocysteine zwitterion]: CHEBI:57856; formula C14H20N6O5S, charge 0; SMILES Nc1ncnc2c1ncn2[C@@H]1O[C@H](CSCC[C@H]([NH3+])C(=O)[O-])[C@@H](O)[C@H]1O
- 2 x H(+) [hydron]: CHEBI:15378; formula H, charge 1; SMILES [H+]
Reaction SMILES (left to right): *O[C@H]1[C@@H](O)[C@H](N2C=NC3=C2N=CN=C3NC(=O)N[C@H](C(=O)[O-])[C@@H](C)O)O[C@@H]1COP(*)(=O)[O-].*S[H].[H]*[H].C[S+](CC[C@H]([NH3+])C(=O)[O-])C[C@H]1O[C@@H](N2C=NC3=C2N=CN=C3N)[C@H](O)[C@@H]1O.C[S+](CC[C@H]([NH3+])C(=O)[O-])C[C@H]1O[C@@H](N2C=NC3=C2N=CN=C3N)[C@H](O)[C@@H]1O>>*O[C@H]1[C@@H](O)[C@H](N2C=NC3=C2N=C(SC)N=C3NC(=O)N[C@H](C(=O)[O-])[C@@H](C)O)O[C@@H]1COP(*)(=O)[O-].*[H].C[C@H]1O[C@@H](N2C=NC3=C(N)N=CN=C32)[C@H](O)[C@@H]1O.CSCC[C@H]([NH3+])C(=O)[O-].*.NC1=NC=NC2=C1N=CN2[C@@H]1O[C@H](CSCC[C@H]([NH3+])C(=O)[O-])[C@@H](O)[C@H]1O.[H+].[H+]
Status: approved, chemically balanced.

Enzymes curated in Swiss-Prot (20 proteins, 20 organisms):
- Bacillus subtilis (strain 168): mtaB (P54462; experimental; PMID:20584901)
- Mus musculus (Mouse): Cdkal1 (Q91WE6; experimental; PMID:20584901)
- Aquifex aeolicus (strain VF5): mtaB (O66772; by similarity)
- Archaeoglobus fulgidus (strain ATCC 49558 / DSM 4304 / JCM 9628 / NBRC 100126 / VC-16): AF_1247 (O29021; by similarity)
- Caenorhabditis elegans: Y92H12BL.1 (Q8MXQ7; by similarity)
- Chlamydia pneumoniae (Chlamydophila pneumoniae): mtaB (Q9Z874; by similarity)
- Danio rerio (Zebrafish) (Brachydanio rerio): cdkal1 (Q6PG34; by similarity)
- Drosophila melanogaster (Fruit fly): CG6550 (Q7K4W1; by similarity)
- Drosophila pseudoobscura pseudoobscura (Fruit fly): GA19679 (Q291H5; by similarity)
- Homo sapiens (Human): CDKAL1 (Q5VV42; by similarity)
- Malacoplasma iowae (Mycoplasma iowae): mtaB (Q49573; by similarity)
- Methanocaldococcus jannaschii (strain ATCC 43067 / DSM 2661 / JAL-1 / JCM 10045 / NBRC 100440) (Methanococcus jannaschii): MJ0867 (Q58277; by similarity)
- Methanothermobacter thermautotrophicus (strain ATCC 29096 / DSM 1053 / JCM 10044 / NBRC 100330 / Delta H) (Methanobacterium thermoautotrophicum): MTH_826 (O26914; by similarity)
- Pyrococcus abyssi (strain GE5 / Orsay): PYRAB17290 (Q9UXX9; by similarity)
- Pyrococcus horikoshii (strain ATCC 700860 / DSM 12428 / JCM 9974 / NBRC 100139 / OT-3): PH1875 (O59545; by similarity)
- Rickettsia prowazekii (strain Madrid E): mtaB (Q9ZDB6; by similarity)
- Thermotoga maritima (strain ATCC 43589 / DSM 3109 / JCM 10099 / NBRC 100826 / MSB8): mtaB (Q9WZT7; by similarity)
- Treponema pallidum (strain DSM 117211 / Nichols): mtaB (O83293; by similarity)
- Xenopus laevis (African clawed frog): cdkal1 (Q6NS26; by similarity)
- Xenopus tropicalis (Western clawed frog) (Silurana tropicalis): cdkal1 (Q6P4Y0; by similarity)

Literature: PMID:20584901, PMID:23072323

Enzyme classification: EC 2.8.4.5, tRNA (N(6)-L-threonylcarbamoyladenosine(37)-C(2))-methylthiotransferase
Gene Ontology function: GO:0035598 tRNA (N(6)-L-threonylcarbamoyladenosine(37)-C(2))-methylthiotransferase activity
Cross-references: KEGG R10645
Comment: Multi-step reaction: RHEA:37071 and RHEA:37079
Rhea entry RHEA:37075.
